EC 1.3.1.75: 3,8-divinyl protochlorophyllide a 8-vinyl-reductase (NADPH) (BRENDA) (part 2 of 2)

Protein in Oryza sativa: DVR (D5L1S4), DVR (Q10LH0) (DVR (D5L1S4): subsp. indica, cultivar 824B) [Wang 2010]; DVR (Q10LH0) [Wang 2013]
Natural substrates and products in Oryza sativa: 3,8-divinyl chlorophyll a + NADPH + H+ -> 3-vinyl-chlorophyll a + NADP+ [Wang 2013]; 3,8-divinyl chlorophyllide a + NADPH + H+ -> 3-vinyl-chlorophyllide a + NADP+ [Wang 2013]; 3,8-divinyl protochlorophyllide a + NADPH + H+ -> 3-vinyl-protochlorophyllide a + NADP+ [Wang 2013]
Substrates and products in Oryza sativa: 3,8-divinyl chlorophyll a + NADPH + H+ -> 3-monovinyl chlorophyll a + NADP+ [Wang 2010]; 3,8-divinyl chlorophyllide a + NADPH + H+ -> 3-monovinyl chlorophyllide a + NADP+ [Wang 2010]; divinyl chlorophyllide a + NADPH + H+ -> monovinyl chlorophyllide a + NADP+ [Wang 2010]; substrate specificity, overview. The enzyme is also active with divinyl magnesium-protoporphyrin IX monomethyl ester and divinyl magnesium protoporphyrin IX. Catalytic activity of OsDVR on 3,8-divinyl chlorophyllide a is about 50% higher than that on 3,8-divinyl chlorophyll a and about 160 and 320fold higher than that on 3,8-divinyl protochlorophyllide a and divinyl magnesium-protoporphyrin IX monomethyl ester, respectively [Wang 2013]
Cofactors in Oryza sativa: NADPH [Wang 2010, Wang 2013]
Function in Oryza sativa: malfunction (spontaneous mutant, 824ys, in rice bearing a mutation in Os03g22780 gene exhibits a yellow-green leaf phenotype, reduced chlorophyll level, arrested chloroplast development, and retarded growth rate) [Wang 2010]; evolution (single DVR with broad substrate specificity is responsible for reducing the 8-vinyl groups of various chlorophyll intermediates in higher plants, but DVR proteins from different species have diverse and differing substrate preferences, although they are homologous) [Wang 2013]; malfunction (the OsDVR-inactivated 824ys mutant of rice exclusively accumulates divinyl chlorophylls in its various organs during different developmental stages) [Wang 2013]; physiological function (divinyl reductase (DVR) converts 8-vinyl groups on various chlorophyll intermediates to ethyl groups, which is indispensable for chlorophyll biosynthesis) [Wang 2013]
Localisation in Oryza sativa: chloroplast [Wang 2013]
Source tissue in Oryza sativa: leaf [Wang 2010]; seedling [Wang 2013]
Variants in Oryza sativa: generation of the OsDVR-inactivated 824ys mutant of rice that shows no DVR activity [Wang 2013]
pH optimum in Oryza sativa: 7 (assay at) [Wang 2010]; 6.5-7 (dependent on the substrate) [Wang 2013]
Temperature optimum in Oryza sativa: 30 °C (assay at) [Wang 2010]; 20-25 °C (dependent on the substrate) [Wang 2013]
Cloning in Oryza sativa: expressed in Escherichia coli BL21 cells [Wang 2010]; recombinant protein expressed in Escherichia coli [Wang 2010]; gene DVR, DNA and amino acid sequence determination and analysis, sequence comparisons [Wang 2013]
Names used in Oryza sativa: 3,8-divinyl (proto)chlorophyll(ide) a 8-vinyl reductase [Wang 2010]; divinyl reductase [Wang 2010, Wang 2013]; DVR [Wang 2010, Wang 2013]; Os03g22780 (locus name) [Wang 2010]; OsDVR [Wang 2013]

Protein in Zea mays: light-inducible [Parham 1995]; DVR (B6SZW0) [Wang 2013]
Natural substrates and products in Zea mays: 2,4-divinyl chlorophyllide a + NADPH + H+ <=> 2-vinyl-4-ethyl chlorophyllide a + NADP+ (product: i.e. monovinyl chlorophyllide a) [Parham 1995]; 3,8-divinyl chlorophyll a + NADPH + H+ -> 3-vinyl-chlorophyll a + NADP+ [Wang 2013]; 3,8-divinyl chlorophyllide a + NADPH + H+ -> 3-vinyl-chlorophyllide a + NADP+ [Wang 2013]; 3,8-divinyl protochlorophyllide a + NADPH + H+ -> 3-vinyl-protochlorophyllide a + NADP+ [Wang 2013]
Substrates and products in Zea mays: substrate specificity, overview. The enzyme is also active with divinyl magnesium-protoporphyrin IX monomethyl ester and divinyl magnesium protoporphyrin IX. ZmDVR is able to convert all five divinyl-Chl intermediates into corresponding monovinyl compounds [Wang 2013]
Cofactors in Zea mays: NADPH [Wang 2013]
Function in Zea mays: evolution (single DVR with broad substrate specificity is responsible for reducing the 8-vinyl groups of various chlorophyll intermediates in higher plants, but DVR proteins from different species have diverse and differing substrate preferences, although they are homologous) [Wang 2013]; physiological function (divinyl reductase (DVR) converts 8-vinyl groups on various chlorophyll intermediates to ethyl groups, which is indispensable for chlorophyll biosynthesis) [Wang 2013]
Localisation in Zea mays: chloroplast [Parham 1995]; etioplast [Parham 1995]; membrane [Parham 1995]; chloroplast (the enzyme contains an apparent chloroplast-targeting sequence of 54 amino acids at their N-terminus) [Wang 2013]
Source tissue in Zea mays: cotyledon (etiolated) [Parham 1995]; leaf (etiolated) [Parham 1995]; leaf [Wang 2013]; seedling [Wang 2013]
Subunits in Zea mays: x * 43000, about, sequence calculation [Wang 2013]
pH optimum in Zea mays: 6.3 [Parham 1995]; 6.5-7 (dependent on the substrate) [Wang 2013]
Temperature optimum in Zea mays: 20-25 °C (dependent on the substrate) [Wang 2013]
Cloning in Zea mays: gene DVR or PCB2, a single-copy gene, DNA and amino acid sequence determination and analysis, sequence comparisons [Wang 2013]
Names used in Zea mays: divinyl reductase [Wang 2013]; DVR [Wang 2013]; PCB2 [Wang 2013]; ZmDVR [Wang 2013]

Protein in Acaryochloris marina: nmrA (B0C357) [Chen 2016, Suehiro 2021]
Natural substrates and products in Acaryochloris marina: 3,8-divinyl chlorophyllide a + NADPH + H+ -> chlorophyllide a + NADP+ [Chen 2016, Suehiro 2021]; 3,8-divinyl protochlorophyllide a + NADPH + H+ -> protochlorophyllide a + NADP+ [Suehiro 2021]
Cofactors in Acaryochloris marina: NADPH [Chen 2016, Suehiro 2021]; BciA contains no cofactor and its reductant is NADPH [Suehiro 2021]
Function in Acaryochloris marina: evolution (two unrelated classes of 8-vinyl reductases are known to exist in oxygenic phototrophs, BciA and BciB. Transcript and proteomic analysis of Acaryochloris marina reveal that both bciA and bciB are expressed and their encoded proteins are present in the cell, possibly in order to ensure that all synthesized chlorophyll pigment carries an ethyl group at C-8. The presence of two 8-vinyl reductases is unique for cyanobacteria. The phylogenetic positions of Acaryochloris marina BciA and BciB are both broadly consistent with those shown for Acaryochloris marina in the 16S rRNA trees, suggesting that the bciA and bciB genes have not been acquired by horizontal transfer. However, the positions of Synechococcus spp. in the BciA tree and the clade containing the green sulfur bacteria in the BciB tree are inconsistent with the 16S rRNA phylogeny, indicating that there may have been lateral transfer events during the evolution of both bciA and bciB) [Chen 2016]; malfunction (loss of 8-vinyl reductase activity in Acaryochloris marina results in the production of 8-vinyl-Chl a and 8-vinyl-Chl d with a negative effect on viability of the cells) [Chen 2016]; the enzyme encoded by gene nmrA shows 3,8-divinyl protochlorophyllide a 8-vinyl-reductase (NADPH) activity and shall be renamed bciA [Chen 2016]; physiological function (functional complementation of an enzyme-deficient DELTAbciB Synechocystis sp. strain PCC 6803) [Chen 2016]; evolution (two isozymes of 8-vinyl reductase are described in oxygenic photosynthetic organisms: one encoded by BciA and another by BciB. Only BciB contains an [Fe-S] cluster and most cyanobacteria harbor this form, whereas a few contain BciA. Given this disparity in distribution. Cyanobacterial BciA encodes a functional 8-vinyl reductase, as evidenced by measuring the in vitro activity of recombinant Synechococcus and Acaryochloris BciA. Genomic comparison reveals that BciB had been replaced by BciA during evolution of the marine cyanobacterium Synechococcus, and coincided with replacement of Fe-superoxide dismutase (SOD) with Ni-SOD. These findings imply that the acquisition of BciA confers an adaptive advantage to cyanobacteria living in low-iron oceanic environments) [Suehiro 2021]; metabolism (during chlorophyll synthesis, chlorophyllide with a vinyl group at position 8 is produced as a precursor. The divinyl chlorophyllide has two vinyl groups, at positions 3 and 8, respectively. The vinyl group at position 8 is reduced to an ethyl group by 8-vinyl (8V) reductase to form chlorophyllide, which is then esterified with phytyl diphosphate to give chlorophyll. In photosynthetic bacteria, photosynthesis-related genes form clusters. The BciA gene encodes the 8V reductase. BciA contains no cofactor and its reductant is NADPH) [Suehiro 2021]
Function in Acaryochloris marina: physiological function (in the chlorophyll biosynthesis pathway, the 8-vinyl group of the chlorophyll precursor is reduced to an ethyl group by 8-vinyl reductase. Two types of 8-vinyl reductase involved in chlorophyll biosynthesis in marine cyanobacteria. Analysis of the enzymatic activity of cyanobacterial BciA, as well as the relationship between BciA occurrence and iron availability in cyanobacteria habitats) [Suehiro 2021]
Subunits in Acaryochloris marina: x * 36780, sequence calculation [Chen 2016]
Cloning in Acaryochloris marina: gene bciA or nmrA, DNA and amino acid sequence determination and analysis, phylogenetic analysis, nmrA is introduced into an 8-vinyl chlorophyll a-producing DELTAbciB strain of Synechocystis sp. strain PCC 6803, and restores synthesis of the pigment with an ethyl group at C-8, demonstrating its activity as 8-vinyl reductase, subcloning in Escherichia coli strain JM109 [Chen 2016]; gene AM1_2394, DNA and amino acid sequence determination and analysis, sequence comparisons, phylogenetic analysis, recombinant expression in Escherichia coli [Suehiro 2021]
Names used in Acaryochloris marina: 8-vinyl reductase [Chen 2016, Suehiro 2021]; 8VR [Chen 2016]; BciA [Chen 2016, Suehiro 2021]; BciA-type 8VR [Chen 2016]; nmrA [Chen 2016, Suehiro 2021]; AM1_2394 [Suehiro 2021]

Protein in Hordeum vulgare: a dark monovinyl-light divinyl plant species [Tripathy 1988]; studied in [Parham 1992, Kolossov 2001]; light-inducible [Parham 1995]
Natural substrates and products in Hordeum vulgare: 2,4-divinyl chlorophyllide a + NADPH + H+ <=> 2-vinyl-4-ethyl chlorophyllide a + NADP+ (product: i.e. monovinyl chlorophyllide a) [Parham 1992, Parham 1995]; 2,4-divinyl chlorophyllide a + NADPH + H+ <=> 2-vinyl-4-ethyl chlorophyllide a + NADP+ (key enzyme of the chlorophyll biosynthetic pathway; product: i.e. monovinyl chlorophyllide a) [Kolossov 2001]
Substrates and products in Hordeum vulgare: 2,4-divinyl chlorophyllide a + NADPH + H+ -> 2-vinyl-4-ethyl chlorophyllide a + NADP+ (product: i.e. monovinyl chlorophyllide a) [Tripathy 1988]; 2,4-divinyl chlorophyllide a + NADPH + H+ <=> 2-vinyl-4-ethyl chlorophyllide a + NADP+ (strictly dependent on divinyl chlorophyllide a and NADPH, no activity with divinyl protochlorophyllide a, NADH and GSH; product: i.e. monovinyl chlorophyllide a) [Parham 1992, Parham 1995]; 2,4-divinyl chlorophyllide a + NADPH + H+ <=> 2-vinyl-4-ethyl chlorophyllide a + NADP+ (product: i.e. monovinyl chlorophyllide a) [Kolossov 2001]
Specific activity in Hordeum vulgare: 0.17 µmol/min/mg (partially purified enzyme) [Kolossov 2001]
Localisation in Hordeum vulgare: chloroplast [Parham 1992, Parham 1995, Kolossov 2001]; etioplast [Parham 1992, Parham 1995, Kolossov 2001]; membrane [Parham 1992, Parham 1995, Kolossov 2001]
Source tissue in Hordeum vulgare: cotyledon (etiolated) [Parham 1992, Parham 1995]; leaf (etiolated) [Parham 1995, Kolossov 2001]
pH optimum in Hordeum vulgare: 6.3 [Parham 1995]; 6.3 (assay at) [Kolossov 2001]
Temperature optimum in Hordeum vulgare: 25 °C (assay at) [Kolossov 2001]
Stability in Hordeum vulgare: glycerol stabilizes the membrane-bound enzyme, it has no effect on the solubilized enzyme [Kolossov 2001]
Storage in Hordeum vulgare: -80 °C, partially purified enzyme, stable for several months [Kolossov 2001]
Purification in Hordeum vulgare: partial [Kolossov 2001]

Protein in Phaeodactylum tricornutum: studied in [Ito 2014]
Natural substrates and products in Phaeodactylum tricornutum: 3,8-divinyl chlorophyll a + NADPH + H+ -> chlorophyll a + NADP+ (very low activity) [Ito 2014]; 3,8-divinyl chlorophyllide a + NADPH + H+ -> chlorophyllide a + NADP+ [Ito 2014]
Substrates and products in Phaeodactylum tricornutum: substrate specificity, overview. Diatom N-DVR cannot convert 3,8-divinyl-protochlorophyllide a to 3-vinyl-protochlorophyllide a, but diatom N-DVR can efficiently utilize both 3,8-divinyl-chlorophyll a and 3,8-divinyl-chlorophyllide a, different from other N-DVRs, though in vitro, diatom N-DVR does not convert Chl c2 to Chl c1. No ferredoxin-dependent F-DVR activity, EC 1.3.7.13 [Ito 2014]
Cofactors in Phaeodactylum tricornutum: NADPH (dependent on) [Ito 2014]
Function in Phaeodactylum tricornutum: evolution (either F-DVR or N-DVR is found in most photosynthetic organisms, yet both F-DVR and N-DVR exist in the genome of diatoms that contain Chl a and Chl c1. Diatom N-DVR has evolved to function in Chl a biosynthesis, and diatom F-DVR is responsible for the biosynthesis of Chl c1 from Chl c2) [Ito 2014]; metabolism (the enzyme is involved the chlorophyll biosynthetic pathways of oxygenic photosynthetic organisms. At the later steps of chlorophyll biosynthesis, 3,8-divinyl-chlorophyllide (Chlide) a is converted to monovinyl (MV)-Chlide a by DVR) [Ito 2014]
Cloning in Phaeodactylum tricornutum: gene DVR, phylogenetic analysis, recombinant expression of NADPH-dependent DVR in Escherichia coli [Ito 2014]
Names used in Phaeodactylum tricornutum: 3,8-divinyl chlorophyllide reductase [Ito 2014]; DVR [Ito 2014]; N-DVR [Ito 2014]; NADPH-dependent DVR [Ito 2014]; PhaeN-DVR [Ito 2014]

Protein in Parasynechococcus marenigrum WH 8102: SYNW0963 (Q7U7L8) [Suehiro 2021]
Natural substrates and products in Parasynechococcus marenigrum WH 8102: 3,8-divinyl chlorophyllide a + NADPH + H+ -> chlorophyllide a + NADP+ [Suehiro 2021]; 3,8-divinyl protochlorophyllide a + NADPH + H+ -> protochlorophyllide a + NADP+ [Suehiro 2021]
Cofactors in Parasynechococcus marenigrum WH 8102: BciA contains no cofactor and its reductant is NADPH [Suehiro 2021]; NADPH [Suehiro 2021]
Function in Parasynechococcus marenigrum WH 8102: evolution (two isozymes of 8-vinyl reductase are described in oxygenic photosynthetic organisms: one encoded by BciA and another by BciB. Only BciB contains an [Fe-S] cluster and most cyanobacteria harbor this form, whereas a few contain BciA. Given this disparity in distribution. Cyanobacterial BciA encodes a functional 8-vinyl reductase, as evidenced by measuring the in vitro activity of recombinant Synechococcus and Acaryochloris BciA. Genomic comparison reveals that BciB had been replaced by BciA during evolution of the marine cyanobacterium Synechococcus, and coincided with replacement of Fe-superoxide dismutase (SOD) with Ni-SOD. These findings imply that the acquisition of BciA confers an adaptive advantage to cyanobacteria living in low-iron oceanic environments) [Suehiro 2021]; metabolism (during chlorophyll synthesis, chlorophyllide with a vinyl group at position 8 is produced as a precursor. The divinyl chlorophyllide has two vinyl groups, at positions 3 and 8, respectively. The vinyl group at position 8 is reduced to an ethyl group by 8-vinyl (8V) reductase to form chlorophyllide, which is then esterified with phytyl diphosphate to give chlorophyll. In photosynthetic bacteria, photosynthesis-related genes form clusters. The BciA gene encodes the 8V reductase. BciA contains no cofactor and its reductant is NADPH) [Suehiro 2021]; physiological function (in the chlorophyll biosynthesis pathway, the 8-vinyl group of the chlorophyll precursor is reduced to an ethyl group by 8-vinyl reductase. Two types of 8-vinyl reductase involved in chlorophyll biosynthesis in marine cyanobacteria. Analysis of the enzymatic activity of cyanobacterial BciA, as well as the relationship between BciA occurrence and iron availability in cyanobacteria habitats) [Suehiro 2021]
Variants in Parasynechococcus marenigrum WH 8102: BciA and BciB can be readily exchanged, and BciA can be efficiently transferred to cyanobacteria [Suehiro 2021]
Cloning in Parasynechococcus marenigrum WH 8102: gene synw0963, DNA and amino acid sequence determination and analysis, sequence comparisons, phylogenetic analysis, recombinant expression in Escherichia coli [Suehiro 2021]
Names used in Parasynechococcus marenigrum WH 8102: 8-vinyl reductase [Suehiro 2021]; BciA [Suehiro 2021]; synw0963 [Suehiro 2021]

Protein in Rhodopseudomonas palustris: a rifampicin-resistant variant of wild-type strain CGA009, gene bciB [Harada 2014a]
Natural substrates and products in Rhodopseudomonas palustris: chlorophyllide a + NADP+ -> divinyl chlorophyllide a + NADPH + H+ [Harada 2014a]
Cofactors in Rhodopseudomonas palustris: NADP+ [Harada 2014a]
Function in Rhodopseudomonas palustris: malfunction (single mutants with deleted BciA or COR show production of the C8 ethyl group pigments, whereas the double mutant accumulates 8-vinyl-chlorophyllide, indicating that there is no enzyme other than BciA and COR functioning as the third DVR in Rhodobacter sphaeroides, which has no bciB gene. COR genes derived from other groups of anoxygenic photosynthetic bacteria and introduced into the double mutant all complement the organism and produce normal bacteriochlorophyll a) [Harada 2014a]; metabolism (in bacteriochlorophyll a biosynthesis, the reduction of the C8 vinyl group in 8-vinyl-chlorophyllide a is catalyzed to produce chlorophyllide a by an 8-vinyl reductase called divinyl reductase (DVR), which is divided into two types, BciA and BciB. Rhodopseudomonas palustris has only BciB as its divinyl reductase DVR. Chlorophyllide a is converted into 3-vinylbacteriochlorophyllide a and then into bacteriochlorophyll a, pathway overview) [Harada 2014a]
Variants in Rhodopseudomonas palustris: construction of a bchXYZ deletion mutant, construction of a Rhodobacter palustris bciB mutant using the plasmid pJSC-palB-Km [Harada 2014a]
Cloning in Rhodopseudomonas palustris: gene bchXYZa [Harada 2014a]
Names used in Rhodopseudomonas palustris: bciB [Harada 2014a]; divinyl-chlorophyllide a reductase [Harada 2014a]; DVR [Harada 2014a]

Protein in Chlorobaculum limnaeum: studied in [Mizoguchi 2018]
Natural substrates and products in Chlorobaculum limnaeum: protochlorophyllide a + NADP+ -> 3,8-divinyl protochlorophyllide a + NADPH + H+ [Mizoguchi 2018]
Expression in Chlorobaculum limnaeum: down-regulated (irradiation of intense red light suppresses the activity of the enzyme) [Mizoguchi 2018]
Names used in Chlorobaculum limnaeum: BciA [Mizoguchi 2018]; divinyl reductase [Mizoguchi 2018]

Protein in Cereibacter sphaeroides DSM 158: RSP_3070 (Q3IXP7) [Canniffe 2014]
Natural substrates and products in Cereibacter sphaeroides DSM 158: 8-vinyl protochlorophyllide a + NADPH + H+ -> protochlorophyllide a + NADP+ (is reduced only under conditions in which this pigment accumulates as a result of perturbed formation of chlorophyllide) [Canniffe 2014]; C8-vinyl chlorophyllide a + NADPH + H+ -> chlorophyllide a + NADP+ (8V Chlide is the preferred substrate for BciA, with high substrate specificity) [Canniffe 2014]
Substrates and products in Cereibacter sphaeroides DSM 158: C8-vinyl chlorophyllide a + NADPH + H+ -> chlorophyllide a + NADP+ (preferred substrate with high substrate specificity) [Canniffe 2014]

Protein in Chlorobaculum tepidum TLS: CT1063 (Q8KDI7) [Harada 2014b, Tikh 2014]
Natural substrates and products in Chlorobaculum tepidum TLS: 3,8-divinyl bacteriochlorophyllide a + NADPH + H+ -> bacteriochlorophyllide a + NADP+ [Harada 2014b]; 3,8-divinyl chlorophyllide a + reduced ferredoxin [iron-sulfur] cluster + H+ -> chlorophyllide a + oxidized ferredoxin [iron-sulfur] cluster [Tikh 2014]
Substrates and products in Chlorobaculum tepidum TLS: the 8-vinyl reductase is substrate promiscuous, capable of reducing the C8-vinyl group of Mg protoporphyrin IX, Mg protoporphyrin IX methylester, and divinyl protochlorophyllide. The enzyme activity is dependent upon the presence of chelated Mg2+ in the porphyrin ring, with no activity against non-Mg2+ chelated intermediates observed. CTBciA is capable of reducing the C8-vinyl group of several different intermediates in the BChl pathway [Tikh 2014]

Protein in Chlorobaculum tepidum ATCC 49652 / Chlorobaculum tepidum DSM 12025 / Chlorobaculum tepidum NBRC 103806 / Chlorobaculum tepidum TLS0: CT1063 (Q8KDI7) (Chlorobium tepidum) [Yamamoto 2020]
Natural substrates and products in Chlorobaculum tepidum ATCC 49652 / Chlorobaculum tepidum DSM 12025 / Chlorobaculum tepidum NBRC 103806 / Chlorobaculum tepidum TLS0: 3,8-divinyl chlorophyllide a + NADPH + H+ -> chlorophyllide a + NADP+ (preferred substrate) [Yamamoto 2020]; 3,8-divinyl protochlorophyllide a + NADPH + H+ -> protochlorophyllide a + NADP+ [Yamamoto 2020]
Substrates and products in Chlorobaculum tepidum ATCC 49652 / Chlorobaculum tepidum DSM 12025 / Chlorobaculum tepidum NBRC 103806 / Chlorobaculum tepidum TLS0: 3,8-divinyl chlorophyllide a + NADPH + H+ -> chlorophyllide a + NADP+ [Yamamoto 2020]

Protein in Rhodobacter capsulatus ATCC BAA-309 / Rhodobacter capsulatus NBRC 16581 / Rhodobacter capsulatus SB1003: RCAP_rcc03260 (D5ARW2) [Azai 2018]
Natural substrates and products in Rhodobacter capsulatus ATCC BAA-309 / Rhodobacter capsulatus NBRC 16581 / Rhodobacter capsulatus SB1003: 3,8-divinyl chlorophyllide a + NADPH + H+ -> chlorophyllide a + NADP+ [Azai 2018]; 3,8-divinyl protochlorophyllide a + NADPH + H+ -> protochlorophyllide a + NADP+ [Azai 2018]
Substrates and products in Rhodobacter capsulatus ATCC BAA-309 / Rhodobacter capsulatus NBRC 16581 / Rhodobacter capsulatus SB1003: measurement of the absorbance decrease at around 340 nm attributable to the consumption of NADPH by the enzymatic reaction [Azai 2018]

Protein in Acaryochloris marina MBIC11017: nmrA (B0C357) [Chen 2016, Suehiro 2021]
Natural substrates and products in Acaryochloris marina MBIC11017: 3,8-divinyl chlorophyllide a + NADPH + H+ -> chlorophyllide a + NADP+ [Chen 2016, Suehiro 2021]; 3,8-divinyl protochlorophyllide a + NADPH + H+ -> protochlorophyllide a + NADP+ [Suehiro 2021]

Protein in Cereibacter sphaeroides J001: rifampicin-resistant mutant strain J001 derived from wild-type strain 2.4.1, gene bchXYZ [Harada 2014a]
Natural substrates and products in Cereibacter sphaeroides J001: chlorophyllide a + NADP+ -> divinyl chlorophyllide a + NADPH + H+ [Harada 2014a]

Protein in Rhodopseudomonas palustris J002: a rifampicin-resistant variant of wild-type strain CGA009, gene bciB [Harada 2014a]
Natural substrates and products in Rhodopseudomonas palustris J002: chlorophyllide a + NADP+ -> divinyl chlorophyllide a + NADPH + H+ [Harada 2014a]

Natural substrates and products in Rhodopseudomonas palustris J1002: chlorophyllide a + NADP+ -> divinyl chlorophyllide a + NADPH + H+ [Harada 2014a]

References:
[Tripathy 1988] Tripathy, B.C.; Rebeiz, C.A. Chloroplast biogenesis 60. Conversion of divinyl protochlorophyllide to monovinyl protochlorophyllide in green(ing) barley, a dark monovinyl/light divinyl plant species (1988), Plant Physiol., 87, 89-94.
[Parham 1992] Parham, R.; Rebeiz, C.A. Chloroplast biogenesis: [4-vinyl] chlorophyllide a reductase is a divinyl chlorophyllide a-specific, NADPH-dependent enzyme (1992), Biochemistry, 31, 8460-8464.
[Parham 1995] Parham, R.; Rebeiz, C.A. Chloroplast biogenesis 72: a [4-vinyl]chlorophyllide a reductase assay using divinyl chlorophyllide a as an exogenous substrate (1995), Anal. Biochem., 231, 164-169.
[Kolossov 2001] Kolossov, V.L.; Rebeiz, C.A. Chloroplast biogenesis 84: solubilization and partial purification of membrane-bound [4-vinyl]chlorophyllide a reductase from etiolated barley leaves (2001), Anal. Biochem., 295, 214-219.
[Wang 2010] Wang, P.; Gao, J.; Wan, C.; Zhang, F.; Xu, Z.; Huang, X.; Sun, X.; Deng, X. Divinyl chlorophyll(ide) a can be converted to monovinyl chlorophyll(ide) a by a divinyl reductase in rice (2010), Plant Physiol., 153, 994-1003.
[Harada 2014a] Harada, J.; Mizoguchi, T.; Tsukatani, Y.; Yokono, M.; Tanaka, A.; Tamiaki, H. Chlorophyllide a oxidoreductase works as one of the divinyl reductases specifically involved in bacteriochlorophyll a biosynthesis (2014), J. Biol. Chem., 289, 12716-12726.
[Canniffe 2014] Canniffe, D.P.; Chidgey, J.W.; Hunter, C.N. Elucidation of the preferred routes of C8-vinyl reduction in chlorophyll and bacteriochlorophyll biosynthesis (2014), Biochem. J., 462, 433-440 .
[Chen 2016] Chen, G.E.; Hitchcock, A.; Jackson, P.J.; Chaudhuri, R.R.; Dickman, M.J.; Hunter, C.N.; Canniffe, D.P. Two unrelated 8-vinyl reductases ensure production of mature chlorophylls in Acaryochloris marina (2016), J. Bacteriol., 198, 1393-1400 .
[Harada 2014b] Harada, J.; Mizoguchi, T.; Nomura, K.; Tamiaki, H. Isolation and structural determination of C8-vinyl-bacteriochlorophyll d from the bciA and bchU double mutant of the green sulfur bacterium Chlorobaculum tepidum (2014), Photosynth. Res., 121, 13-23 .
[Ito 2014] Ito, H.; Tanaka, A. Evolution of a new chlorophyll metabolic pathway driven by the dynamic changes in enzyme promiscuous activity (2014), Plant Cell Physiol., 55, 593-603 .
[Wang 2013] Wang, P.; Wan, C.; Xu, Z.; Wang, P.; Wang, W.; Sun, C.; Ma, X.; Xiao, Y.; Zhu, J.; Gao, X.; Deng, X. One divinyl reductase reduces the 8-vinyl groups in various intermediates of chlorophyll biosynthesis in a given higher plant species, but the isozyme differs between species (2013), Plant Physiol., 161, 521-534 .
[Tikh 2014] Tikh, I.B.; Quin, M.B.; Schmidt-Dannert, C. A tale of two reductases extending the bacteriochlorophyll biosynthetic pathway in E. coli (2014), PLoS ONE, 9, e89734 .
[Suehiro 2021] Suehiro, H.; Tanaka, R.; Ito, H. Distribution and functional analysis of the two types of 8-vinyl reductase involved in chlorophyll biosynthesis in marine cyanobacteria (2021), Arch. Microbiol., 203, 3565-3575 .
[Yamamoto 2020] Yamamoto, H.; Mizoguchi, T.; Tsukatani, Y.; Tamiaki, H.; Kurisu, G.; Fujita, Y. Chlorophyllide a oxidoreductase preferentially catalyzes 8-vinyl reduction over B-ring reduction of 8-vinyl chlorophyllide a in the late steps of bacteriochlorophyll biosynthesis (2020), ChemBioChem, 21, 1760-1766 .
[Azai 2018] Azai, C.; Kobayashi, M.; Mizoguchi, T.; Tamiaki, H.; Terauchi, K.; Tsukatani, Y. Rapid C8-vinyl reduction of divinyl-chlorophyllide a by BciA from Rhodobacter capsulatus (2018), J. Photochem. Photobiol. A, 353, 661-666 .
[Mizoguchi 2018] Mizoguchi, T.; Kinoshita, Y.; Harada, J.; Ogasawara, S.; Tamiaki, H. Light-dependent accumulation of new bacteriochlorophyll-e bearing a vinyl group at the 8-position in the green sulfur bacterium Chlorobaculum limnaeum (2018), J. Photochem. Photobiol. A, 358, 356-361 .